Left side:
- 2 x [3Fe-4S](0)-[protein]: GENERIC:17997; reactive part [3Fe-4S](0) cluster (CHEBI:47402)
- 2 x Fe(2+)-[Dph3]: GENERIC:18002; reactive part Fe(2+) (CHEBI:29033); reactive part an L-alpha amino acid residue (CHEBI:83228)
- NADH [NADH(2−)]: CHEBI:57945; formula C21H27N7O14P2, charge -2; SMILES NC(=O)C1=CN([C@@H]2O[C@H](COP(=O)([O-])OP(=O)([O-])OC[C@H]3O[C@@H](n4cnc5c(N)ncnc54)[C@H](O)[C@@H]3O)[C@@H](O)[C@H]2O)C=CC1
Right side:
- 2 x [4Fe-4S](1+)-[protein]: GENERIC:17998; reactive part [4Fe-4S](1+) cluster (CHEBI:33723)
- 2 x [Dph3]: GENERIC:18001; reactive part an L-alpha amino acid residue (CHEBI:83228)
- NAD(+) [NAD(1−)]: CHEBI:57540; formula C21H26N7O14P2, charge -1; SMILES NC(=O)c1ccc[n+]([C@@H]2O[C@H](COP(=O)([O-])OP(=O)([O-])OC[C@H]3O[C@@H](n4cnc5c(N)ncnc54)[C@H](O)[C@@H]3O)[C@@H](O)[C@H]2O)c1
- H(+) [hydron]: CHEBI:15378; formula H, charge 1; SMILES [H+]
Reaction SMILES (left to right): S1[Fe]2S[Fe]3S[Fe]1[SH]23.S1[Fe]2S[Fe]3S[Fe]1[SH]23.[Fe+2].*N[C@@H](*)C(*)=O.[Fe+2].*N[C@@H](*)C(*)=O.NC(=O)C1=CN([C@@H]2O[C@H](COP(=O)([O-])OP(=O)([O-])OC[C@H]3O[C@@H](N4C=NC5=C4N=CN=C5N)[C@H](O)[C@@H]3O)[C@@H](O)[C@H]2O)C=CC1>>[SH]12[Fe]3[SH]4[Fe]1[SH]1[Fe]2[SH]3[Fe+]41.[SH]12[Fe]3[SH]4[Fe]1[SH]1[Fe]2[SH]3[Fe+]41.*N[C@@H](*)C(*)=O.*N[C@@H](*)C(*)=O.NC(=O)C1=CC=C[N+]([C@@H]2O[C@H](COP(=O)([O-])OP(=O)([O-])OC[C@H]3O[C@@H](N4C=NC5=C4N=CN=C5N)[C@H](O)[C@@H]3O)[C@@H](O)[C@H]2O)=C1.[H+]
Status: approved, chemically balanced.

Enzymes curated in Swiss-Prot (23 proteins, 23 organisms):
- Saccharomyces cerevisiae (strain ATCC 204508 / S288c) (Baker's yeast): KTI11, Diphthamide biosynthesis protein 3 (Q3E840; experimental; PMID:34154323)
- Aspergillus fumigatus (strain ATCC MYA-4609 / CBS 101355 / FGSC A1100 / Af293) (Neosartorya fumigata): dph3, Diphthamide biosynthesis protein 3 (Q4WPU8; by similarity)
- Aspergillus nidulans (strain FGSC A4 / ATCC 38163 / CBS 112.46 / NRRL 194 / M139) (Emericella nidulans): dph3, Diphthamide biosynthesis protein 3 (P0C0V4; by similarity)
- Bos taurus (Bovine): DPH3, Diphthamide biosynthesis protein 3 (Q1LZC9; by similarity)
- Caenorhabditis elegans: dph-3, Diphthamide biosynthesis protein 3 (Q21102; by similarity)
- Candida glabrata (strain ATCC 2001 / BCRC 20586 / JCM 3761 / NBRC 0622 / NRRL Y-65 / CBS 138) (Yeast) (Nakaseomyces glabratus): DPH3, Diphthamide biosynthesis protein 3 (Q6FXS6; by similarity)
- Cricetulus griseus (Chinese hamster) (Cricetulus barabensis griseus): DPH3, Diphthamide biosynthesis protein 3 (Q6VUC1; by similarity)
- Cryptococcus deneoformans (strain B-3501A) (Cryptococcus neoformans var. neoformans serotype D): DPH3, Diphthamide biosynthesis protein 3 (P0CN23; by similarity)
- Cryptococcus deneoformans (strain JEC21 / ATCC MYA-565) (Cryptococcus neoformans var. neoformans serotype D): DPH3, Diphthamide biosynthesis protein 3 (P0CN22; by similarity)
- Debaryomyces hansenii (strain ATCC 36239 / CBS 767 / BCRC 21394 / JCM 1990 / NBRC 0083 / IGC 2968) (Yeast) (Torulaspora hansenii): DPH3, Diphthamide biosynthesis protein 3 (Q6BTW5; by similarity)
- Drosophila melanogaster (Fruit fly): Dph3, Diphthamide biosynthesis protein 3 (Q9VGQ9; by similarity)
- Encephalitozoon cuniculi (strain GB-M1) (Microsporidian parasite): DPH3, Diphthamide biosynthesis protein 3 (Q8STR6; by similarity)
- Eremothecium gossypii (strain ATCC 10895 / CBS 109.51 / FGSC 9923 / NRRL Y-1056) (Yeast) (Ashbya gossypii): DPH3, Diphthamide biosynthesis protein 3 (Q74Z32; by similarity)
- Gibberella zeae (strain ATCC MYA-4620 / CBS 123657 / FGSC 9075 / NRRL 31084 / PH-1) (Wheat head blight fungus) (Fusarium graminearum): DPH3, Diphthamide biosynthesis protein 3 (Q4I9U7; by similarity)
- Homo sapiens (Human): DPH3, Diphthamide biosynthesis protein 3 (Q96FX2; by similarity)
- Kluyveromyces lactis (strain ATCC 8585 / CBS 2359 / DSM 70799 / NBRC 1267 / NRRL Y-1140 / WM37) (Yeast) (Candida sphaerica): DPH3, Diphthamide biosynthesis protein 3 (Q6CMG4; by similarity)
- Macaca fascicularis (Crab-eating macaque) (Cynomolgus monkey): DPH3, Diphthamide biosynthesis protein 3 (Q4R312; by similarity)
- Mus musculus (Mouse): Dph3, Diphthamide biosynthesis protein 3 (Q8K0W9; by similarity)
- Mycosarcoma maydis (Corn smut fungus) (Ustilago maydis): DPH3, Diphthamide biosynthesis protein 3 (Q4P8G2; by similarity)
- Neurospora crassa (strain ATCC 24698 / 74-OR23-1A / CBS 708.71 / DSM 1257 / FGSC 987): dph-3, Diphthamide biosynthesis protein 3 (Q7SC15; by similarity)
- Pongo abelii (Sumatran orangutan) (Pongo pygmaeus abelii): DPH3, Diphthamide biosynthesis protein 3 (Q5R7N8; by similarity)
- Schizosaccharomyces pombe (strain 972 / ATCC 24843) (Fission yeast): dph3, Diphthamide biosynthesis protein 3 (Q9UT33; by similarity)
- Yarrowia lipolytica (strain CLIB 122 / E 150) (Yeast) (Candida lipolytica): DPH3, Diphthamide biosynthesis protein 3 (Q6C0G3; by similarity)

Literature: PMID:34154323

These participants make up RHEA:71239: 2 [3Fe-4S](0)-[protein] + 2 Fe(2+)-[Dph3] + NADH = 2 [4Fe-4S](1+)-[protein] + 2 [Dph3] + NAD(+) + H(+)
